Pathway figure: Role of agrin and YAP in carcinogenesis
Paper: Agrin-Mediated Cardiac Regeneration: Some Open Questions. Maria Giulia Bigotti, et al. Front Bioeng Biotechnol. 2020;8:594. PMC7308530, F1

Caption: (A) Role of agrin and YAP in carcinogenesis. In healthy tissue, the Hippo signaling pathway regulates transcription via phosphorylation of YAP, which results in its confinement out of the cell nucleus. In cancerous tissue an increase in ECM stiffness is associated with increased levels of extracellular agrin. Agrin binds to the receptor Lrp4, which activates MuSK, eventually promoting a signaling cascade involving the FAK-ILK-PAK1 axis. This results in the inhibition of the Hippo pathway that in turn leads to an increase in unphosphorylated YAP. The activity of YAP in the nucleus promotes not only cell-cycle and division but also a further increase in ECM stiffness, possibly following enhanced agrin expression, in a positive feedback mechanism that leads to uncontrolled proliferation. (B) Schematic of the role of agrin in mouse cardiomyocyte (CM) proliferation as proposed in Bassat et al. (). In neonates, binding of agrin to the α-subunit of dystroglycan (DG) interferes with its correct assembly within the dystrophin-glycoprotein complex (DGC), and ultimately prevents the β-subunit from binding the transcription factor YAP, whose activity in the nucleus promotes CM proliferation. With maturation, replacement of agrin with a different protein (probably laminin) of the extracellular matrix (ECM) allows for a stable assembly of the DGC, so that β-DG can bind and sequester phosphorylated YAP out of the nucleus, thus eventually hindering CM proliferation. The timing and mechanism of YAP phosphorylation, as well as of α-DG glycosylation, have to be determined yet, and might have a role in the molecular pathway. The dashed arrow between the two panels indicates the potential re-activation of CM proliferation induced by controlled delivery of exogenous agrin to injured cardiac tissue.
